Candidate Homo sapiens genes, from OCR of the figure and alias matching: LRP5, LRP6, APC, CTNNB1

Caption: Canonical Wnt/β-catenin signaling pathway. In the absence of a Wnt ligand (WNT OFF) the “destruction complex” composed of glycogen synthase kinase-3β (GSK-3β), casein kinase 1 alpha (CK1α), Axin and adenomatous polyposis coli (APC), remains bound to β-catenin, where GSK-3β phosphorylates β-catenin which results in its degradation, thus preventing its nuclear translocation for transcription of target genes. In the presence of a Wnt ligand (WNT ON) the disheveled protein inhibits the phosphorylation of β-catenin which leads to its accumulation, stabilization, and nuclear translocation, where it binds to the T cell factor/lymphoid enhancer factor (TCF/LEF) transcription factors for transcription of target genes
Paper: Targeting Wnt/β-catenin signaling and its interplay with TGF-β and Notch signaling pathways for the treatment of chronic wounds. Dimakatso B. Gumede, et al. Cell Commun Signal. 2024;22(NA). PMC11046856, F1
Pathway figure: Canonical Wnt/Beta-catenin signaling pathway
